MNXR194462: reaction in the MetaNetX namespace

Reaction: adenosine 3',5'-bisphosphate + S-(5Z,8Z,11Z,14Z-eicosatetraenoyl)-4'-phosphopantetheine + 2 H(+) = (5Z,8Z,11Z,14Z)-eicosatetraenoyl-CoA + H2O
Mass and charge balanced.
Compounds:
- adenosine 3',5'-bisphosphate (MNXM1103458; chebi:58343), C10H11N5O10P2, charge -4, SMILES NC1=NC=NC2=C1N=CN2[C@@H]1O[C@H](COP(=O)([O-])[O-])[C@@H](OP(=O)([O-])[O-])[C@H]1O
- S-(5Z,8Z,11Z,14Z-eicosatetraenoyl)-4'-phosphopantetheine (MNXM1119541; chebi:156554), C31H51N2O8PS, charge -2, SMILES CCCCC/C=C\C/C=C\C/C=C\C/C=C\CCCC(=O)SCCNC(=O)CCNC(=O)[C@H](O)C(C)(C)COP(=O)([O-])[O-]
- H(+) (MNXM1; mnx:PROTON), H, charge 1, SMILES [H+]
- (5Z,8Z,11Z,14Z)-eicosatetraenoyl-CoA (MNXM1104493; chebi:57368), C41H62N7O17P3S, charge -4, SMILES CCCCC/C=C\C/C=C\C/C=C\C/C=C\CCCC(=O)SCCNC(=O)CCNC(=O)[C@H](O)C(C)(C)COP(=O)([O-])OP(=O)([O-])OC[C@H]1O[C@@H](N2C=NC3=C2N=CN=C3N)[C@H](O)[C@@H]1OP(=O)([O-])[O-]
- H2O (WATER; mnx:WATER), H2O, charge 0, SMILES [H]O[H]

The same reaction in each source database:
- Rhea 65568: (5Z,8Z,11Z,14Z)-eicosatetraenoyl-CoA + H2O = S-(5Z,8Z,11Z,14Z-eicosatetraenoyl)-4'-phosphopantetheine + adenosine 3',5'-bisphosphate + 2 H(+)
